MIURA_W/G_PHOTOSYNTHESIS_DN
Arabidopsis thaliana, PlantGSEA

Down-Entity List : Down W vs G -photosynthesis-Fold change >= 2.0 custom selection (Table S1 PubmedID:20400527)

The yellow variegated2 (var2) mutant in Arabidopsis thaliana has been studied as a typical leaf-variegated mutant whose defect results from the lack of FtsH2 metalloprotease in chloroplasts. The var2 green sectors suffer from photo-oxidative stress and accumulate high levels of reactive oxygen species (ROS) because of compromised Photosystem II repair. This study investigated and compared microarray-based expression profiles of green and white sectors of var2 leaves. Results suggest that ROS that accumulate in chloroplasts of var2 green sectors do not cause much significant change in the transcriptional profile related to ROS signalling and scavenging. By contrast, transcriptome in the white sectors apparently differs from those in the green sectors and wild type. Numerous genes related to photosynthesis and chloroplast functions were repressed in the white sectors. Furthermore, many genes related to oxidative stress were up-regulated. Among them, ROS scavenging genes were specifically examined, such as Cu/Zn superoxide dismutase 2 (CSD2), that were apparently up-regulated in white but not in the green sectors. Up-regulation of CSD2 appears to be partly attributable to the lack of a microRNA (miR398) in the white sectors. It was concluded that the white sectors exhibit a response to oxidative and other stresses, including CSD2 up-regulation, which might be commonly found in tissues with abnormal chloroplast differentiation

Authors: Liming Lai and Xijin Ge
Collection: Literature

Genes (32):
- CAB2 (chlorophyll A/B-binding protein 2)
- LHCB2.2 (photosystem II light harvesting complex protein 2.2)
- PSBY (photosystem II BY)
- PSBP-1 (photosystem II subunit P-1)
- PSBQA (photosystem II subunit QA)
- PSI-P (photosystem I P subunit)
- PSAO (photosystem I subunit O)
- PSAD-1 (photosystem I subunit D-1)
- PSAL (photosystem I subunit l)
- LHCA1 (chlorophyll a-b binding protein 6)
- LHCB2.1 (photosystem II light harvesting complex protein 2.1)
- PSAG (photosystem I subunit G)
- PSBQ-2 (photosystem II subunit Q-2)
- Lhca6 (PSI type II chlorophyll a/b-binding protein (Lhca2*1))
- FIB (fibrillin)
- PnsL3 (PsbQ-like 1)
- LHCB4.2 (light harvesting complex photosystem II)
- LHCA4 (light-harvesting chlorophyll-protein complex I subunit A4)
- PSAH2 (photosystem I subunit H2)
- LHB1B2 (photosystem II light harvesting complex protein B1B2)
- LHCB5 (light harvesting complex of photosystem II 5)
- PSAD-2 (photosystem I subunit D-2)
- LHB1B1 (light-harvesting chlorophyll-protein complex II subunit B1)
- PSAH-1 (photosystem I subunit H-1)
- LHCB3 (light-harvesting chlorophyll B-binding protein 3)
- CAB3 (chlorophyll A/B binding protein 3)
- LHCA3 (PSI type III chlorophyll a/b-binding protein)
- PSBP-2 (photosystem II subunit P-2)
- CAB1 (chlorophyll A/B binding protein 1)
- LHCA2 (photosystem I light harvesting complex protein)
- LHCB6 (light harvesting complex photosystem II subunit 6)
- LHCB4.1 (light harvesting complex photosystem II)
